Ortholog: D-glycero-beta-D-manno-heptose-7-phosphate kinase
KEGG ortholog K21344
Symbol: rfaE1
EC: 2.7.1.167

[Reactions catalysed]
- ATP + D-glycero-beta-D-manno-Heptose 7-phosphate <=> ADP + D-glycero-beta-D-manno-Heptose 1,7-bisphosphate (R05646)

[Pathways]
- O-Antigen nucleotide sugar biosynthesis (map00541)
- Metabolic pathways (map01100)
- Biosynthesis of nucleotide sugars (map01250)

[Modules]
- ADP-LDmanHep biosynthesis, sedoheptulose-7P => ADP-LDmanHep (M00064)

[Functional classification]
- KEGG Orthology (KO) > Brite Hierarchies > Protein families: metabolism > Lipopolysaccharide biosynthesis proteins
- Enzymes > 2. Transferases > 2.7  Transferring phosphorus-containing groups > 2.7.1  Phosphotransferases with an alcohol group as acceptor > 2.7.1.167  D-glycero-beta-D-manno-heptose-7-phosphate kinase
- Lipopolysaccharide biosynthesis proteins > Lipid A

[Cross-references]
- COG: COG2870

[References]
- Wang L et al. Divergence of biochemical function in the HAD superfamily: D-glycero-D-manno-heptose-1,7-bisphosphate phosphatase (GmhB). Biochemistry 49:1072-81 (2010) doi:10.1021/bi902018y
